Pyrroloquinoline quinone biosynthesis in Xanthomonas citri pv. citri (strain 306)

Class: Cofactor biosynthesis

Member: Coenzyme PQQ synthesis protein B, gene pqqB (XAC3114), UniProt Q8PHY4
  Function: May be involved in the transport of PQQ or its precursor to the periplasm.
  Evidence for the pathway: by sequence model
Member: Pyrroloquinoline-quinone synthase, gene pqqC (XAC3115), UniProt Q8PHY3, EC 1.3.3.11
  6-(2-amino-2-carboxyethyl)-7,8-dioxo-1,2,3,4,7,8-hexahydroquinoline-2,4-dicarboxylate + 3 O2 = pyrroloquinoline quinone + 2 H2O2 + 2 H2O + H(+) [RHEA:10692]
  Function: Ring cyclization and eight-electron oxidation of 3a-(2-amino-2-carboxyethyl)-4,5-dioxo-4,5,6,7,8,9-hexahydroquinoline-7,9-dicarboxylic-acid to PQQ.
  Evidence for the pathway: by sequence model
Member: PqqA binding protein, gene pqqD (XAC3116), UniProt Q8PHY2
  Function: Functions as a PqqA binding protein and presents PqqA to PqqE, in the pyrroloquinoline quinone (PQQ) biosynthetic pathway.
  Evidence for the pathway: by sequence model
Member: PqqA peptide cyclase, gene pqqE (XAC3117), UniProt Q8PHY1, EC 1.21.98.4
  [PQQ precursor protein] + S-adenosyl-L-methionine = E-Y cross-linked-[PQQ precursor protein] + 5'-deoxyadenosine + L-methionine + H(+) [RHEA:56836]
  Cofactors: [4Fe-4S] cluster
  Evidence for the pathway: by sequence model
